One subsystem of iLB1027_lipid, a genome-scale metabolic model of Phaeodactylum tricornutum CCAP 1055/1: 1121 reactions and 6 genes (part 6 of 11).

531. Phospholipid: diacylglycerol acyltransferase (16:1(9Z)/16:1(9Z)/18:3(6Z,9Z,12Z))
   1,2-Diacyl-sn-glycerol (dihexadec-9-enoyl, n-C16:1) + Phosphatidylcholine(22:6(4Z,7Z,10Z,13Z,16Z,19Z)/18:3(6Z,9Z,12Z)) -> 1-22:6(4Z,7Z,10Z,13Z,16Z,19Z)-2-lysophosphatidylcholine + Triacylglycerol (16:1(9Z)/16:1(9Z)/18:3(6Z,9Z,12Z))  (cytosol)
   Genes: PHATRDRAFT_49702

532. Phospholipid: diacylglycerol acyltransferase (16:1(9Z)/16:1(9Z)/18:3(6Z,9Z,12Z))
   1,2-Diacyl-sn-glycerol (dihexadec-9-enoyl, n-C16:1) + Phosphatidylethanolamine(14:0/18:3(6Z,9Z,12Z)) -> 1-Acyl-sn-glycero-3-phosphoethanolamine (n-C14:0) + Triacylglycerol (16:1(9Z)/16:1(9Z)/18:3(6Z,9Z,12Z))  (cytosol)
   Genes: PHATRDRAFT_49702

533. Phospholipid: diacylglycerol acyltransferase (16:1(9Z)/16:1(9Z)/18:3(6Z,9Z,12Z))
   1,2-Diacyl-sn-glycerol (dihexadec-9-enoyl, n-C16:1) + Phosphatidylethanolamine(16:0/18:3(6Z,9Z,12Z)) -> 1-Acyl-sn-glycero-3-phosphoethanolamine (n-C16:0) + Triacylglycerol (16:1(9Z)/16:1(9Z)/18:3(6Z,9Z,12Z))  (cytosol)
   Genes: PHATRDRAFT_49702

534. Phospholipid: diacylglycerol acyltransferase (16:0/20:5(5Z,8Z,11Z,14Z,17Z)/22:6(4Z,7Z,10Z,13Z,16Z,19Z))
   1,2-Diacyl-sn-glycerol(16:0/20:5(5Z,8Z,11Z,14Z,17Z)) + Phosphatidylcholine(18:2(9Z,12Z)/22:6(4Z,7Z,10Z,13Z,16Z,19Z)) -> 1-18:2(9Z,12Z)-2-lysophosphatidylcholine + Triacylglycerol (16:0/20:5(5Z,8Z,11Z,14Z,17Z)/22:6(4Z,7Z,10Z,13Z,16Z,19Z))  (cytosol)
   Genes: PHATRDRAFT_49702

535. Phospholipid: diacylglycerol acyltransferase (16:0/20:5(5Z,8Z,11Z,14Z,17Z)/22:6(4Z,7Z,10Z,13Z,16Z,19Z))
   1,2-Diacyl-sn-glycerol(16:0/20:5(5Z,8Z,11Z,14Z,17Z)) + Phosphatidylethanolamine(14:0/22:6(4Z,7Z,10Z,13Z,16Z,19Z)) -> 1-Acyl-sn-glycero-3-phosphoethanolamine (n-C14:0) + Triacylglycerol (16:0/20:5(5Z,8Z,11Z,14Z,17Z)/22:6(4Z,7Z,10Z,13Z,16Z,19Z))  (cytosol)
   Genes: PHATRDRAFT_49702

536. Phospholipid: diacylglycerol acyltransferase (16:0/20:5(5Z,8Z,11Z,14Z,17Z)/22:6(4Z,7Z,10Z,13Z,16Z,19Z))
   1,2-Diacyl-sn-glycerol(16:0/20:5(5Z,8Z,11Z,14Z,17Z)) + Phosphatidylethanolamine(16:0/22:6(4Z,7Z,10Z,13Z,16Z,19Z)) -> 1-Acyl-sn-glycero-3-phosphoethanolamine (n-C16:0) + Triacylglycerol (16:0/20:5(5Z,8Z,11Z,14Z,17Z)/22:6(4Z,7Z,10Z,13Z,16Z,19Z))  (cytosol)
   Genes: PHATRDRAFT_49702

537. Phospholipid: diacylglycerol acyltransferase (16:0/20:5(5Z,8Z,11Z,14Z,17Z)/22:6(4Z,7Z,10Z,13Z,16Z,19Z))
   1,2-Diacyl-sn-glycerol(16:0/20:5(5Z,8Z,11Z,14Z,17Z)) + Phosphatidylethanolamine(16:1(9Z)/22:6(4Z,7Z,10Z,13Z,16Z,19Z)) -> 1-Acyl-sn-glycero-3-phosphoethanolamine (n-C16:1) + Triacylglycerol (16:0/20:5(5Z,8Z,11Z,14Z,17Z)/22:6(4Z,7Z,10Z,13Z,16Z,19Z))  (cytosol)
   Genes: PHATRDRAFT_49702

538. Phospholipid: diacylglycerol acyltransferase (16:0/20:5(5Z,8Z,11Z,14Z,17Z)/22:6(4Z,7Z,10Z,13Z,16Z,19Z))
   1,2-Diacyl-sn-glycerol(16:0/20:5(5Z,8Z,11Z,14Z,17Z)) + Phosphatidylethanolamine(18:0/22:6(4Z,7Z,10Z,13Z,16Z,19Z)) -> 1-Acyl-sn-glycero-3-phosphoethanolamine (n-C18:0) + Triacylglycerol (16:0/20:5(5Z,8Z,11Z,14Z,17Z)/22:6(4Z,7Z,10Z,13Z,16Z,19Z))  (cytosol)
   Genes: PHATRDRAFT_49702

539. Phospholipid: diacylglycerol acyltransferase (16:0/20:5(5Z,8Z,11Z,14Z,17Z)/22:6(4Z,7Z,10Z,13Z,16Z,19Z))
   1,2-Diacyl-sn-glycerol(16:0/20:5(5Z,8Z,11Z,14Z,17Z)) + Phosphatidylethanolamine(18:1(9Z)/22:6(4Z,7Z,10Z,13Z,16Z,19Z)) -> 1-Acyl-sn-glycero-3-phosphoethanolamine (n-C18:1) + Triacylglycerol (16:0/20:5(5Z,8Z,11Z,14Z,17Z)/22:6(4Z,7Z,10Z,13Z,16Z,19Z))  (cytosol)
   Genes: PHATRDRAFT_49702

540. Phospholipid: diacylglycerol acyltransferase (16:0/20:5(5Z,8Z,11Z,14Z,17Z)/22:6(4Z,7Z,10Z,13Z,16Z,19Z))
   1,2-Diacyl-sn-glycerol(16:0/20:5(5Z,8Z,11Z,14Z,17Z)) + Phosphatidylethanolamine(20:5(5Z,8Z,11Z,14Z,17Z)/22:6(4Z,7Z,10Z,13Z,16Z,19Z)) -> 1-20:5(5Z,8Z,11Z,14Z,17Z)-2-lysophosphatidylethanolamine + Triacylglycerol (16:0/20:5(5Z,8Z,11Z,14Z,17Z)/22:6(4Z,7Z,10Z,13Z,16Z,19Z))  (cytosol)
   Genes: PHATRDRAFT_49702

541. Phospholipid: diacylglycerol acyltransferase (16:0/20:5(5Z,8Z,11Z,14Z,17Z)/22:6(4Z,7Z,10Z,13Z,16Z,19Z))
   1,2-Diacyl-sn-glycerol(16:0/20:5(5Z,8Z,11Z,14Z,17Z)) + Phosphatidylethanolamine(22:6(4Z,7Z,10Z,13Z,16Z,19Z)/22:6(4Z,7Z,10Z,13Z,16Z,19Z)) -> 1-22:6(4Z,7Z,10Z,13Z,16Z,19Z)-2-lysophosphatidylethanolamine + Triacylglycerol (16:0/20:5(5Z,8Z,11Z,14Z,17Z)/22:6(4Z,7Z,10Z,13Z,16Z,19Z))  (cytosol)
   Genes: PHATRDRAFT_49702

542. Phospholipid: diacylglycerol acyltransferase (16:0/20:5(5Z,8Z,11Z,14Z,17Z)/22:6(4Z,7Z,10Z,13Z,16Z,19Z))
   1,2-Diacyl-sn-glycerol(16:0/20:5(5Z,8Z,11Z,14Z,17Z)) + Phosphatidylethanolamine(18:2(9Z,12Z)/22:6(4Z,7Z,10Z,13Z,16Z,19Z)) -> 1-18:2(9Z,12Z)-2-lysophosphatidylethanolamine + Triacylglycerol (16:0/20:5(5Z,8Z,11Z,14Z,17Z)/22:6(4Z,7Z,10Z,13Z,16Z,19Z))  (cytosol)
   Genes: PHATRDRAFT_49702

543. Phospholipid: diacylglycerol acyltransferase (16:1(9Z)/16:1(9Z)/18:3(6Z,9Z,12Z))
   1,2-Diacyl-sn-glycerol (dihexadec-9-enoyl, n-C16:1) + Phosphatidylethanolamine(16:1(9Z)/18:3(6Z,9Z,12Z)) -> 1-Acyl-sn-glycero-3-phosphoethanolamine (n-C16:1) + Triacylglycerol (16:1(9Z)/16:1(9Z)/18:3(6Z,9Z,12Z))  (cytosol)
   Genes: PHATRDRAFT_49702

544. Phospholipid: diacylglycerol acyltransferase (16:1(9Z)/16:1(9Z)/18:3(6Z,9Z,12Z))
   1,2-Diacyl-sn-glycerol (dihexadec-9-enoyl, n-C16:1) + Phosphatidylethanolamine(18:0/18:3(6Z,9Z,12Z)) -> 1-Acyl-sn-glycero-3-phosphoethanolamine (n-C18:0) + Triacylglycerol (16:1(9Z)/16:1(9Z)/18:3(6Z,9Z,12Z))  (cytosol)
   Genes: PHATRDRAFT_49702

545. Phospholipid: diacylglycerol acyltransferase (16:1(9Z)/16:1(9Z)/18:3(6Z,9Z,12Z))
   1,2-Diacyl-sn-glycerol (dihexadec-9-enoyl, n-C16:1) + Phosphatidylethanolamine(18:2(9Z,12Z)/18:3(6Z,9Z,12Z)) -> 1-18:2(9Z,12Z)-2-lysophosphatidylethanolamine + Triacylglycerol (16:1(9Z)/16:1(9Z)/18:3(6Z,9Z,12Z))  (cytosol)
   Genes: PHATRDRAFT_49702

546. Phospholipid: diacylglycerol acyltransferase (16:0/20:5(5Z,8Z,11Z,14Z,17Z)/18:2(9Z,12Z))
   1,2-Diacyl-sn-glycerol(16:0/20:5(5Z,8Z,11Z,14Z,17Z)) + Phosphatidylcholine(14:0/18:2(9Z,12Z)) -> 1-14:0-2-lysophosphatidylcholine + Triacylglycerol (16:0/20:5(5Z,8Z,11Z,14Z,17Z)/18:2(9Z,12Z))  (cytosol)
   Genes: PHATRDRAFT_49702

547. Phospholipid: diacylglycerol acyltransferase (22:6(4Z,7Z,10Z,13Z,16Z,19Z)/20:5(5Z,8Z,11Z,14Z,17Z)/20:4(5Z,8Z,11Z,14Z))
   1,2-Diacyl-sn-glycerol(22:6(4Z,7Z,10Z,13Z,16Z,19Z)/20:5(5Z,8Z,11Z,14Z,17Z)) + Phosphatidylethanolamine(16:0/20:4(5Z,8Z,11Z,14Z)) -> 1-Acyl-sn-glycero-3-phosphoethanolamine (n-C16:0) + Triacylglycerol (22:6(4Z,7Z,10Z,13Z,16Z,19Z)/20:5(5Z,8Z,11Z,14Z,17Z)/20:4(5Z,8Z,11Z,14Z))  (cytosol)
   Genes: PHATRDRAFT_49702

548. Phospholipid: diacylglycerol acyltransferase (16:0/20:5(5Z,8Z,11Z,14Z,17Z)/18:2(9Z,12Z))
   1,2-Diacyl-sn-glycerol(16:0/20:5(5Z,8Z,11Z,14Z,17Z)) + Phosphatidylcholine(16:0/18:2(9Z,12Z)) -> 1-16:0-2-lysophosphatidylcholine + Triacylglycerol (16:0/20:5(5Z,8Z,11Z,14Z,17Z)/18:2(9Z,12Z))  (cytosol)
   Genes: PHATRDRAFT_49702

549. Phospholipid: diacylglycerol acyltransferase (16:0/20:5(5Z,8Z,11Z,14Z,17Z)/18:2(9Z,12Z))
   1,2-Diacyl-sn-glycerol(16:0/20:5(5Z,8Z,11Z,14Z,17Z)) + Phosphatidylcholine(16:1(9Z)/18:2(9Z,12Z)) -> 1-16:1(9Z)-2-lysophosphatidylcholine + Triacylglycerol (16:0/20:5(5Z,8Z,11Z,14Z,17Z)/18:2(9Z,12Z))  (cytosol)
   Genes: PHATRDRAFT_49702

550. Phospholipid: diacylglycerol acyltransferase (16:0/20:5(5Z,8Z,11Z,14Z,17Z)/18:2(9Z,12Z))
   1,2-Diacyl-sn-glycerol(16:0/20:5(5Z,8Z,11Z,14Z,17Z)) + Phosphatidylcholine(18:0/18:2(9Z,12Z)) -> 1-18:0-2-lysophosphatidylcholine + Triacylglycerol (16:0/20:5(5Z,8Z,11Z,14Z,17Z)/18:2(9Z,12Z))  (cytosol)
   Genes: PHATRDRAFT_49702

551. Phospholipid: diacylglycerol acyltransferase (16:1(9Z)/16:1(9Z)/18:3(6Z,9Z,12Z))
   1,2-Diacyl-sn-glycerol (dihexadec-9-enoyl, n-C16:1) + Phosphatidylethanolamine(18:1(9Z)/18:3(6Z,9Z,12Z)) -> 1-Acyl-sn-glycero-3-phosphoethanolamine (n-C18:1) + Triacylglycerol (16:1(9Z)/16:1(9Z)/18:3(6Z,9Z,12Z))  (cytosol)
   Genes: PHATRDRAFT_49702

552. Phospholipid: diacylglycerol acyltransferase (16:1(9Z)/16:1(9Z)/18:3(6Z,9Z,12Z))
   1,2-Diacyl-sn-glycerol (dihexadec-9-enoyl, n-C16:1) + Phosphatidylethanolamine(20:5(5Z,8Z,11Z,14Z,17Z)/18:3(6Z,9Z,12Z)) -> 1-20:5(5Z,8Z,11Z,14Z,17Z)-2-lysophosphatidylethanolamine + Triacylglycerol (16:1(9Z)/16:1(9Z)/18:3(6Z,9Z,12Z))  (cytosol)
   Genes: PHATRDRAFT_49702

553. Phospholipid: diacylglycerol acyltransferase (16:1(9Z)/16:1(9Z)/18:3(6Z,9Z,12Z))
   1,2-Diacyl-sn-glycerol (dihexadec-9-enoyl, n-C16:1) + Phosphatidylethanolamine(22:6(4Z,7Z,10Z,13Z,16Z,19Z)/18:3(6Z,9Z,12Z)) -> 1-22:6(4Z,7Z,10Z,13Z,16Z,19Z)-2-lysophosphatidylethanolamine + Triacylglycerol (16:1(9Z)/16:1(9Z)/18:3(6Z,9Z,12Z))  (cytosol)
   Genes: PHATRDRAFT_49702

554. Phospholipid: diacylglycerol acyltransferase (16:0/20:5(5Z,8Z,11Z,14Z,17Z)/22:6(4Z,7Z,10Z,13Z,16Z,19Z))
   1,2-Diacyl-sn-glycerol(16:0/20:5(5Z,8Z,11Z,14Z,17Z)) + Phosphatidylcholine(14:0/22:6(4Z,7Z,10Z,13Z,16Z,19Z)) -> 1-14:0-2-lysophosphatidylcholine + Triacylglycerol (16:0/20:5(5Z,8Z,11Z,14Z,17Z)/22:6(4Z,7Z,10Z,13Z,16Z,19Z))  (cytosol)
   Genes: PHATRDRAFT_49702

555. Phospholipid: diacylglycerol acyltransferase (16:0/20:5(5Z,8Z,11Z,14Z,17Z)/22:6(4Z,7Z,10Z,13Z,16Z,19Z))
   1,2-Diacyl-sn-glycerol(16:0/20:5(5Z,8Z,11Z,14Z,17Z)) + Phosphatidylcholine(16:0/22:6(4Z,7Z,10Z,13Z,16Z,19Z)) -> 1-16:0-2-lysophosphatidylcholine + Triacylglycerol (16:0/20:5(5Z,8Z,11Z,14Z,17Z)/22:6(4Z,7Z,10Z,13Z,16Z,19Z))  (cytosol)
   Genes: PHATRDRAFT_49702

556. Phospholipid: diacylglycerol acyltransferase (16:0/20:5(5Z,8Z,11Z,14Z,17Z)/22:6(4Z,7Z,10Z,13Z,16Z,19Z))
   1,2-Diacyl-sn-glycerol(16:0/20:5(5Z,8Z,11Z,14Z,17Z)) + Phosphatidylcholine(16:1(9Z)/22:6(4Z,7Z,10Z,13Z,16Z,19Z)) -> 1-16:1(9Z)-2-lysophosphatidylcholine + Triacylglycerol (16:0/20:5(5Z,8Z,11Z,14Z,17Z)/22:6(4Z,7Z,10Z,13Z,16Z,19Z))  (cytosol)
   Genes: PHATRDRAFT_49702

557. Phospholipid: diacylglycerol acyltransferase (16:0/20:5(5Z,8Z,11Z,14Z,17Z)/18:2(9Z,12Z))
   1,2-Diacyl-sn-glycerol(16:0/20:5(5Z,8Z,11Z,14Z,17Z)) + Phosphatidylcholine(18:2(9Z,12Z)/18:2(9Z,12Z)) -> 1-18:2(9Z,12Z)-2-lysophosphatidylcholine + Triacylglycerol (16:0/20:5(5Z,8Z,11Z,14Z,17Z)/18:2(9Z,12Z))  (cytosol)
   Genes: PHATRDRAFT_49702

558. Phospholipid: diacylglycerol acyltransferase (16:0/20:5(5Z,8Z,11Z,14Z,17Z)/18:2(9Z,12Z))
   1,2-Diacyl-sn-glycerol(16:0/20:5(5Z,8Z,11Z,14Z,17Z)) + Phosphatidylcholine(18:1(9Z)/18:2(9Z,12Z)) -> 1-18:1(9Z)-2-lysophosphatidylcholine + Triacylglycerol (16:0/20:5(5Z,8Z,11Z,14Z,17Z)/18:2(9Z,12Z))  (cytosol)
   Genes: PHATRDRAFT_49702

559. Phospholipid: diacylglycerol acyltransferase (16:0/20:5(5Z,8Z,11Z,14Z,17Z)/18:2(9Z,12Z))
   1,2-Diacyl-sn-glycerol(16:0/20:5(5Z,8Z,11Z,14Z,17Z)) + Phosphatidylcholine(20:5(5Z,8Z,11Z,14Z,17Z)/18:2(9Z,12Z)) -> 1-20:5(5Z,8Z,11Z,14Z,17Z)-2-lysophosphatidylcholine + Triacylglycerol (16:0/20:5(5Z,8Z,11Z,14Z,17Z)/18:2(9Z,12Z))  (cytosol)
   Genes: PHATRDRAFT_49702

560. Phospholipid: diacylglycerol acyltransferase (16:0/20:5(5Z,8Z,11Z,14Z,17Z)/18:2(9Z,12Z))
   1,2-Diacyl-sn-glycerol(16:0/20:5(5Z,8Z,11Z,14Z,17Z)) + Phosphatidylcholine(22:6(4Z,7Z,10Z,13Z,16Z,19Z)/18:2(9Z,12Z)) -> 1-22:6(4Z,7Z,10Z,13Z,16Z,19Z)-2-lysophosphatidylcholine + Triacylglycerol (16:0/20:5(5Z,8Z,11Z,14Z,17Z)/18:2(9Z,12Z))  (cytosol)
   Genes: PHATRDRAFT_49702

561. Phospholipid: diacylglycerol acyltransferase (16:0/20:5(5Z,8Z,11Z,14Z,17Z)/18:2(9Z,12Z))
   1,2-Diacyl-sn-glycerol(16:0/20:5(5Z,8Z,11Z,14Z,17Z)) + Phosphatidylethanolamine(14:0/18:2(9Z,12Z)) -> 1-Acyl-sn-glycero-3-phosphoethanolamine (n-C14:0) + Triacylglycerol (16:0/20:5(5Z,8Z,11Z,14Z,17Z)/18:2(9Z,12Z))  (cytosol)
   Genes: PHATRDRAFT_49702

562. Phospholipid: diacylglycerol acyltransferase (16:0/20:5(5Z,8Z,11Z,14Z,17Z)/18:2(9Z,12Z))
   1,2-Diacyl-sn-glycerol(16:0/20:5(5Z,8Z,11Z,14Z,17Z)) + Phosphatidylethanolamine(16:0/18:2(9Z,12Z)) -> 1-Acyl-sn-glycero-3-phosphoethanolamine (n-C16:0) + Triacylglycerol (16:0/20:5(5Z,8Z,11Z,14Z,17Z)/18:2(9Z,12Z))  (cytosol)
   Genes: PHATRDRAFT_49702

563. Phospholipid: diacylglycerol acyltransferase (22:6(4Z,7Z,10Z,13Z,16Z,19Z)/20:5(5Z,8Z,11Z,14Z,17Z)/20:4(5Z,8Z,11Z,14Z))
   1,2-Diacyl-sn-glycerol(22:6(4Z,7Z,10Z,13Z,16Z,19Z)/20:5(5Z,8Z,11Z,14Z,17Z)) + Phosphatidylethanolamine(16:1(9Z)/20:4(5Z,8Z,11Z,14Z)) -> 1-Acyl-sn-glycero-3-phosphoethanolamine (n-C16:1) + Triacylglycerol (22:6(4Z,7Z,10Z,13Z,16Z,19Z)/20:5(5Z,8Z,11Z,14Z,17Z)/20:4(5Z,8Z,11Z,14Z))  (cytosol)
   Genes: PHATRDRAFT_49702

564. Phospholipid: diacylglycerol acyltransferase (16:0/20:5(5Z,8Z,11Z,14Z,17Z)/18:2(9Z,12Z))
   1,2-Diacyl-sn-glycerol(16:0/20:5(5Z,8Z,11Z,14Z,17Z)) + Phosphatidylethanolamine(16:1(9Z)/18:2(9Z,12Z)) -> 1-Acyl-sn-glycero-3-phosphoethanolamine (n-C16:1) + Triacylglycerol (16:0/20:5(5Z,8Z,11Z,14Z,17Z)/18:2(9Z,12Z))  (cytosol)
   Genes: PHATRDRAFT_49702

565. Phospholipid: diacylglycerol acyltransferase (16:0/20:5(5Z,8Z,11Z,14Z,17Z)/18:2(9Z,12Z))
   1,2-Diacyl-sn-glycerol(16:0/20:5(5Z,8Z,11Z,14Z,17Z)) + Phosphatidylethanolamine(18:0/18:2(9Z,12Z)) -> 1-Acyl-sn-glycero-3-phosphoethanolamine (n-C18:0) + Triacylglycerol (16:0/20:5(5Z,8Z,11Z,14Z,17Z)/18:2(9Z,12Z))  (cytosol)
   Genes: PHATRDRAFT_49702

566. Phospholipid: diacylglycerol acyltransferase (16:0/20:5(5Z,8Z,11Z,14Z,17Z)/18:2(9Z,12Z))
   1,2-Diacyl-sn-glycerol(16:0/20:5(5Z,8Z,11Z,14Z,17Z)) + Phosphatidylethanolamine(18:2(9Z,12Z)/18:2(9Z,12Z)) -> 1-18:2(9Z,12Z)-2-lysophosphatidylethanolamine + Triacylglycerol (16:0/20:5(5Z,8Z,11Z,14Z,17Z)/18:2(9Z,12Z))  (cytosol)
   Genes: PHATRDRAFT_49702

567. Phospholipid: diacylglycerol acyltransferase (16:0/20:5(5Z,8Z,11Z,14Z,17Z)/18:2(9Z,12Z))
   1,2-Diacyl-sn-glycerol(16:0/20:5(5Z,8Z,11Z,14Z,17Z)) + Phosphatidylethanolamine(18:1(9Z)/18:2(9Z,12Z)) -> 1-Acyl-sn-glycero-3-phosphoethanolamine (n-C18:1) + Triacylglycerol (16:0/20:5(5Z,8Z,11Z,14Z,17Z)/18:2(9Z,12Z))  (cytosol)
   Genes: PHATRDRAFT_49702

568. Phospholipid: diacylglycerol acyltransferase (18:1(9Z)/16:1(9Z)/16:1(9Z))
   1,2-Diacyl-sn-glycerol (1-(9Z)-octadecenoyl,2-(9Z)-hexadecenoyl, 18:1(9Z)/16:1(9Z)) + Phosphatidylcholine(14:0/16:1(9Z)) -> 1-14:0-2-lysophosphatidylcholine + Triacylglycerol (18:1(9Z)/16:1(9Z)/16:1(9Z))  (cytosol)
   Genes: PHATRDRAFT_49702

569. Phospholipid: diacylglycerol acyltransferase (18:1(9Z)/16:1(9Z)/16:1(9Z))
   1,2-Diacyl-sn-glycerol (1-(9Z)-octadecenoyl,2-(9Z)-hexadecenoyl, 18:1(9Z)/16:1(9Z)) + Phosphatidylcholine(16:0/16:1(9Z)) -> 1-16:0-2-lysophosphatidylcholine + Triacylglycerol (18:1(9Z)/16:1(9Z)/16:1(9Z))  (cytosol)
   Genes: PHATRDRAFT_49702

570. Phospholipid: diacylglycerol acyltransferase (16:0/20:5(5Z,8Z,11Z,14Z,17Z)/18:2(9Z,12Z))
   1,2-Diacyl-sn-glycerol(16:0/20:5(5Z,8Z,11Z,14Z,17Z)) + Phosphatidylethanolamine(20:5(5Z,8Z,11Z,14Z,17Z)/18:2(9Z,12Z)) -> 1-20:5(5Z,8Z,11Z,14Z,17Z)-2-lysophosphatidylethanolamine + Triacylglycerol (16:0/20:5(5Z,8Z,11Z,14Z,17Z)/18:2(9Z,12Z))  (cytosol)
   Genes: PHATRDRAFT_49702

571. Phospholipid: diacylglycerol acyltransferase (22:6(4Z,7Z,10Z,13Z,16Z,19Z)/20:5(5Z,8Z,11Z,14Z,17Z)/20:4(5Z,8Z,11Z,14Z))
   1,2-Diacyl-sn-glycerol(22:6(4Z,7Z,10Z,13Z,16Z,19Z)/20:5(5Z,8Z,11Z,14Z,17Z)) + Phosphatidylethanolamine(18:0/20:4(5Z,8Z,11Z,14Z)) -> 1-Acyl-sn-glycero-3-phosphoethanolamine (n-C18:0) + Triacylglycerol (22:6(4Z,7Z,10Z,13Z,16Z,19Z)/20:5(5Z,8Z,11Z,14Z,17Z)/20:4(5Z,8Z,11Z,14Z))  (cytosol)
   Genes: PHATRDRAFT_49702

572. Phospholipid: diacylglycerol acyltransferase (16:0/20:5(5Z,8Z,11Z,14Z,17Z)/18:2(9Z,12Z))
   1,2-Diacyl-sn-glycerol(16:0/20:5(5Z,8Z,11Z,14Z,17Z)) + Phosphatidylethanolamine(22:6(4Z,7Z,10Z,13Z,16Z,19Z)/18:2(9Z,12Z)) -> 1-22:6(4Z,7Z,10Z,13Z,16Z,19Z)-2-lysophosphatidylethanolamine + Triacylglycerol (16:0/20:5(5Z,8Z,11Z,14Z,17Z)/18:2(9Z,12Z))  (cytosol)
   Genes: PHATRDRAFT_49702

573. Phospholipid: diacylglycerol acyltransferase (16:1(9Z)/16:1(9Z)/18:2(9Z,12Z))
   1,2-Diacyl-sn-glycerol (dihexadec-9-enoyl, n-C16:1) + Phosphatidylcholine(14:0/18:2(9Z,12Z)) -> 1-14:0-2-lysophosphatidylcholine + Triacylglycerol (16:1(9Z)/16:1(9Z)/18:2(9Z,12Z))  (cytosol)
   Genes: PHATRDRAFT_49702

574. Phospholipid: diacylglycerol acyltransferase (18:1(9Z)/16:1(9Z)/16:1(9Z))
   1,2-Diacyl-sn-glycerol (1-(9Z)-octadecenoyl,2-(9Z)-hexadecenoyl, 18:1(9Z)/16:1(9Z)) + Phosphatidylcholine(16:1(9Z)/16:1(9Z)) -> 1-16:1(9Z)-2-lysophosphatidylcholine + Triacylglycerol (18:1(9Z)/16:1(9Z)/16:1(9Z))  (cytosol)
   Genes: PHATRDRAFT_49702

575. Phospholipid: diacylglycerol acyltransferase (18:1(9Z)/16:1(9Z)/16:1(9Z))
   1,2-Diacyl-sn-glycerol (1-(9Z)-octadecenoyl,2-(9Z)-hexadecenoyl, 18:1(9Z)/16:1(9Z)) + Phosphatidylcholine(18:0/16:1(9Z)) -> 1-18:0-2-lysophosphatidylcholine + Triacylglycerol (18:1(9Z)/16:1(9Z)/16:1(9Z))  (cytosol)
   Genes: PHATRDRAFT_49702

576. Phospholipid: diacylglycerol acyltransferase (18:1(9Z)/16:1(9Z)/16:1(9Z))
   1,2-Diacyl-sn-glycerol (1-(9Z)-octadecenoyl,2-(9Z)-hexadecenoyl, 18:1(9Z)/16:1(9Z)) + Phosphatidylcholine(18:1(9Z)/16:1(9Z)) -> 1-18:1(9Z)-2-lysophosphatidylcholine + Triacylglycerol (18:1(9Z)/16:1(9Z)/16:1(9Z))  (cytosol)
   Genes: PHATRDRAFT_49702

577. Phospholipid: diacylglycerol acyltransferase (18:1(9Z)/16:1(9Z)/16:1(9Z))
   1,2-Diacyl-sn-glycerol (1-(9Z)-octadecenoyl,2-(9Z)-hexadecenoyl, 18:1(9Z)/16:1(9Z)) + Phosphatidylcholine(20:5(5Z,8Z,11Z,14Z,17Z)/16:1(9Z)) -> 1-20:5(5Z,8Z,11Z,14Z,17Z)-2-lysophosphatidylcholine + Triacylglycerol (18:1(9Z)/16:1(9Z)/16:1(9Z))  (cytosol)
   Genes: PHATRDRAFT_49702

578. Phospholipid: diacylglycerol acyltransferase (18:1(9Z)/16:1(9Z)/16:1(9Z))
   1,2-Diacyl-sn-glycerol (1-(9Z)-octadecenoyl,2-(9Z)-hexadecenoyl, 18:1(9Z)/16:1(9Z)) + Phosphatidylcholine(22:6(4Z,7Z,10Z,13Z,16Z,19Z)/16:1(9Z)) -> 1-22:6(4Z,7Z,10Z,13Z,16Z,19Z)-2-lysophosphatidylcholine + Triacylglycerol (18:1(9Z)/16:1(9Z)/16:1(9Z))  (cytosol)
   Genes: PHATRDRAFT_49702

579. Phospholipid: diacylglycerol acyltransferase (18:1(9Z)/16:1(9Z)/16:1(9Z))
   1,2-Diacyl-sn-glycerol (1-(9Z)-octadecenoyl,2-(9Z)-hexadecenoyl, 18:1(9Z)/16:1(9Z)) + Phosphatidylcholine(18:2(9Z,12Z)/16:1(9Z)) -> 1-18:2(9Z,12Z)-2-lysophosphatidylcholine + Triacylglycerol (18:1(9Z)/16:1(9Z)/16:1(9Z))  (cytosol)
   Genes: PHATRDRAFT_49702

580. Phospholipid: diacylglycerol acyltransferase (18:1(9Z)/16:1(9Z)/16:1(9Z))
   1,2-Diacyl-sn-glycerol (1-(9Z)-octadecenoyl,2-(9Z)-hexadecenoyl, 18:1(9Z)/16:1(9Z)) + Phosphatidylethanolamine(14:0/16:1(9Z)) -> 1-Acyl-sn-glycero-3-phosphoethanolamine (n-C14:0) + Triacylglycerol (18:1(9Z)/16:1(9Z)/16:1(9Z))  (cytosol)
   Genes: PHATRDRAFT_49702

581. Phospholipid: diacylglycerol acyltransferase (16:1(9Z)/16:1(9Z)/18:2(9Z,12Z))
   1,2-Diacyl-sn-glycerol (dihexadec-9-enoyl, n-C16:1) + Phosphatidylcholine(16:0/18:2(9Z,12Z)) -> 1-16:0-2-lysophosphatidylcholine + Triacylglycerol (16:1(9Z)/16:1(9Z)/18:2(9Z,12Z))  (cytosol)
   Genes: PHATRDRAFT_49702

582. Phospholipid: diacylglycerol acyltransferase (16:1(9Z)/16:1(9Z)/18:2(9Z,12Z))
   1,2-Diacyl-sn-glycerol (dihexadec-9-enoyl, n-C16:1) + Phosphatidylcholine(16:1(9Z)/18:2(9Z,12Z)) -> 1-16:1(9Z)-2-lysophosphatidylcholine + Triacylglycerol (16:1(9Z)/16:1(9Z)/18:2(9Z,12Z))  (cytosol)
   Genes: PHATRDRAFT_49702

583. Phospholipid: diacylglycerol acyltransferase (16:1(9Z)/16:1(9Z)/18:2(9Z,12Z))
   1,2-Diacyl-sn-glycerol (dihexadec-9-enoyl, n-C16:1) + Phosphatidylcholine(18:0/18:2(9Z,12Z)) -> 1-18:0-2-lysophosphatidylcholine + Triacylglycerol (16:1(9Z)/16:1(9Z)/18:2(9Z,12Z))  (cytosol)
   Genes: PHATRDRAFT_49702

584. Phospholipid: diacylglycerol acyltransferase (16:1(9Z)/16:1(9Z)/18:2(9Z,12Z))
   1,2-Diacyl-sn-glycerol (dihexadec-9-enoyl, n-C16:1) + Phosphatidylcholine(18:2(9Z,12Z)/18:2(9Z,12Z)) -> 1-18:2(9Z,12Z)-2-lysophosphatidylcholine + Triacylglycerol (16:1(9Z)/16:1(9Z)/18:2(9Z,12Z))  (cytosol)
   Genes: PHATRDRAFT_49702

585. Phospholipid: diacylglycerol acyltransferase (16:1(9Z)/16:1(9Z)/18:2(9Z,12Z))
   1,2-Diacyl-sn-glycerol (dihexadec-9-enoyl, n-C16:1) + Phosphatidylcholine(18:1(9Z)/18:2(9Z,12Z)) -> 1-18:1(9Z)-2-lysophosphatidylcholine + Triacylglycerol (16:1(9Z)/16:1(9Z)/18:2(9Z,12Z))  (cytosol)
   Genes: PHATRDRAFT_49702

586. Phospholipid: diacylglycerol acyltransferase (16:1(9Z)/16:1(9Z)/18:2(9Z,12Z))
   1,2-Diacyl-sn-glycerol (dihexadec-9-enoyl, n-C16:1) + Phosphatidylcholine(20:5(5Z,8Z,11Z,14Z,17Z)/18:2(9Z,12Z)) -> 1-20:5(5Z,8Z,11Z,14Z,17Z)-2-lysophosphatidylcholine + Triacylglycerol (16:1(9Z)/16:1(9Z)/18:2(9Z,12Z))  (cytosol)
   Genes: PHATRDRAFT_49702

587. Phospholipid: diacylglycerol acyltransferase (16:1(9Z)/16:1(9Z)/18:2(9Z,12Z))
   1,2-Diacyl-sn-glycerol (dihexadec-9-enoyl, n-C16:1) + Phosphatidylcholine(22:6(4Z,7Z,10Z,13Z,16Z,19Z)/18:2(9Z,12Z)) -> 1-22:6(4Z,7Z,10Z,13Z,16Z,19Z)-2-lysophosphatidylcholine + Triacylglycerol (16:1(9Z)/16:1(9Z)/18:2(9Z,12Z))  (cytosol)
   Genes: PHATRDRAFT_49702

588. Phospholipid: diacylglycerol acyltransferase (16:1(9Z)/16:1(9Z)/18:2(9Z,12Z))
   1,2-Diacyl-sn-glycerol (dihexadec-9-enoyl, n-C16:1) + Phosphatidylethanolamine(14:0/18:2(9Z,12Z)) -> 1-Acyl-sn-glycero-3-phosphoethanolamine (n-C14:0) + Triacylglycerol (16:1(9Z)/16:1(9Z)/18:2(9Z,12Z))  (cytosol)
   Genes: PHATRDRAFT_49702

589. Phospholipid: diacylglycerol acyltransferase (18:1(9Z)/16:1(9Z)/16:1(9Z))
   1,2-Diacyl-sn-glycerol (1-(9Z)-octadecenoyl,2-(9Z)-hexadecenoyl, 18:1(9Z)/16:1(9Z)) + Phosphatidylethanolamine(16:0/16:1(9Z)) -> 1-Acyl-sn-glycero-3-phosphoethanolamine (n-C16:0) + Triacylglycerol (18:1(9Z)/16:1(9Z)/16:1(9Z))  (cytosol)
   Genes: PHATRDRAFT_49702

590. Phospholipid: diacylglycerol acyltransferase (18:1(9Z)/16:1(9Z)/16:1(9Z))
   1,2-Diacyl-sn-glycerol (1-(9Z)-octadecenoyl,2-(9Z)-hexadecenoyl, 18:1(9Z)/16:1(9Z)) + Phosphatidylethanolamine (dihexadec-9enoyl, n-C16:1) -> 1-Acyl-sn-glycero-3-phosphoethanolamine (n-C16:1) + Triacylglycerol (18:1(9Z)/16:1(9Z)/16:1(9Z))  (cytosol)
   Genes: PHATRDRAFT_49702

591. Phospholipid: diacylglycerol acyltransferase (18:1(9Z)/16:1(9Z)/16:1(9Z))
   1,2-Diacyl-sn-glycerol (1-(9Z)-octadecenoyl,2-(9Z)-hexadecenoyl, 18:1(9Z)/16:1(9Z)) + Phosphatidylethanolamine(18:0/16:1(9Z)) -> 1-Acyl-sn-glycero-3-phosphoethanolamine (n-C18:0) + Triacylglycerol (18:1(9Z)/16:1(9Z)/16:1(9Z))  (cytosol)
   Genes: PHATRDRAFT_49702

592. Phospholipid: diacylglycerol acyltransferase (18:1(9Z)/16:1(9Z)/16:1(9Z))
   1,2-Diacyl-sn-glycerol (1-(9Z)-octadecenoyl,2-(9Z)-hexadecenoyl, 18:1(9Z)/16:1(9Z)) + Phosphatidylethanolamine(18:1(9Z)/16:1(9Z)) -> 1-Acyl-sn-glycero-3-phosphoethanolamine (n-C18:1) + Triacylglycerol (18:1(9Z)/16:1(9Z)/16:1(9Z))  (cytosol)
   Genes: PHATRDRAFT_49702

593. Phospholipid: diacylglycerol acyltransferase (16:1(9Z)/16:1(9Z)/18:2(9Z,12Z))
   1,2-Diacyl-sn-glycerol (dihexadec-9-enoyl, n-C16:1) + Phosphatidylethanolamine(16:0/18:2(9Z,12Z)) -> 1-Acyl-sn-glycero-3-phosphoethanolamine (n-C16:0) + Triacylglycerol (16:1(9Z)/16:1(9Z)/18:2(9Z,12Z))  (cytosol)
   Genes: PHATRDRAFT_49702

594. Phospholipid: diacylglycerol acyltransferase (16:1(9Z)/16:1(9Z)/18:2(9Z,12Z))
   1,2-Diacyl-sn-glycerol (dihexadec-9-enoyl, n-C16:1) + Phosphatidylethanolamine(16:1(9Z)/18:2(9Z,12Z)) -> 1-Acyl-sn-glycero-3-phosphoethanolamine (n-C16:1) + Triacylglycerol (16:1(9Z)/16:1(9Z)/18:2(9Z,12Z))  (cytosol)
   Genes: PHATRDRAFT_49702

595. Phospholipid: diacylglycerol acyltransferase (18:1(9Z)/16:1(9Z)/16:1(9Z))
   1,2-Diacyl-sn-glycerol (1-(9Z)-octadecenoyl,2-(9Z)-hexadecenoyl, 18:1(9Z)/16:1(9Z)) + Phosphatidylethanolamine(20:5(5Z,8Z,11Z,14Z,17Z)/16:1(9Z)) -> 1-20:5(5Z,8Z,11Z,14Z,17Z)-2-lysophosphatidylethanolamine + Triacylglycerol (18:1(9Z)/16:1(9Z)/16:1(9Z))  (cytosol)
   Genes: PHATRDRAFT_49702

596. Phospholipid: diacylglycerol acyltransferase (16:1(9Z)/16:1(9Z)/18:2(9Z,12Z))
   1,2-Diacyl-sn-glycerol (dihexadec-9-enoyl, n-C16:1) + Phosphatidylethanolamine(18:0/18:2(9Z,12Z)) -> 1-Acyl-sn-glycero-3-phosphoethanolamine (n-C18:0) + Triacylglycerol (16:1(9Z)/16:1(9Z)/18:2(9Z,12Z))  (cytosol)
   Genes: PHATRDRAFT_49702

597. Phospholipid: diacylglycerol acyltransferase (18:1(9Z)/16:1(9Z)/16:1(9Z))
   1,2-Diacyl-sn-glycerol (1-(9Z)-octadecenoyl,2-(9Z)-hexadecenoyl, 18:1(9Z)/16:1(9Z)) + Phosphatidylethanolamine(22:6(4Z,7Z,10Z,13Z,16Z,19Z)/16:1(9Z)) -> 1-22:6(4Z,7Z,10Z,13Z,16Z,19Z)-2-lysophosphatidylethanolamine + Triacylglycerol (18:1(9Z)/16:1(9Z)/16:1(9Z))  (cytosol)
   Genes: PHATRDRAFT_49702

598. Phospholipid: diacylglycerol acyltransferase (22:6(4Z,7Z,10Z,13Z,16Z,19Z)/20:5(5Z,8Z,11Z,14Z,17Z)/20:4(5Z,8Z,11Z,14Z))
   1,2-Diacyl-sn-glycerol(22:6(4Z,7Z,10Z,13Z,16Z,19Z)/20:5(5Z,8Z,11Z,14Z,17Z)) + Phosphatidylethanolamine(18:2(9Z,12Z)/20:4(5Z,8Z,11Z,14Z)) -> 1-18:2(9Z,12Z)-2-lysophosphatidylethanolamine + Triacylglycerol (22:6(4Z,7Z,10Z,13Z,16Z,19Z)/20:5(5Z,8Z,11Z,14Z,17Z)/20:4(5Z,8Z,11Z,14Z))  (cytosol)
   Genes: PHATRDRAFT_49702

599. Phospholipid: diacylglycerol acyltransferase (18:1(9Z)/16:1(9Z)/16:1(9Z))
   1,2-Diacyl-sn-glycerol (1-(9Z)-octadecenoyl,2-(9Z)-hexadecenoyl, 18:1(9Z)/16:1(9Z)) + Phosphatidylethanolamine(18:2(9Z,12Z)/16:1(9Z)) -> 1-18:2(9Z,12Z)-2-lysophosphatidylethanolamine + Triacylglycerol (18:1(9Z)/16:1(9Z)/16:1(9Z))  (cytosol)
   Genes: PHATRDRAFT_49702

600. Phospholipid: diacylglycerol acyltransferase (16:1(9Z)/20:4(5Z,8Z,11Z,14Z)/16:1(9Z))
   1,2-Diacyl-sn-glycerol(16:1(9Z)/20:4(5Z,8Z,11Z,14Z)) + Phosphatidylcholine(14:0/16:1(9Z)) -> 1-14:0-2-lysophosphatidylcholine + Triacylglycerol (16:1(9Z)/20:4(5Z,8Z,11Z,14Z)/16:1(9Z))  (cytosol)
   Genes: PHATRDRAFT_49702

601. Phospholipid: diacylglycerol acyltransferase (16:1(9Z)/20:4(5Z,8Z,11Z,14Z)/16:1(9Z))
   1,2-Diacyl-sn-glycerol(16:1(9Z)/20:4(5Z,8Z,11Z,14Z)) + Phosphatidylcholine(16:0/16:1(9Z)) -> 1-16:0-2-lysophosphatidylcholine + Triacylglycerol (16:1(9Z)/20:4(5Z,8Z,11Z,14Z)/16:1(9Z))  (cytosol)
   Genes: PHATRDRAFT_49702

602. Phospholipid: diacylglycerol acyltransferase (16:1(9Z)/20:4(5Z,8Z,11Z,14Z)/16:1(9Z))
   1,2-Diacyl-sn-glycerol(16:1(9Z)/20:4(5Z,8Z,11Z,14Z)) + Phosphatidylcholine(16:1(9Z)/16:1(9Z)) -> 1-16:1(9Z)-2-lysophosphatidylcholine + Triacylglycerol (16:1(9Z)/20:4(5Z,8Z,11Z,14Z)/16:1(9Z))  (cytosol)
   Genes: PHATRDRAFT_49702

603. Phospholipid: diacylglycerol acyltransferase (16:1(9Z)/20:4(5Z,8Z,11Z,14Z)/16:1(9Z))
   1,2-Diacyl-sn-glycerol(16:1(9Z)/20:4(5Z,8Z,11Z,14Z)) + Phosphatidylcholine(18:0/16:1(9Z)) -> 1-18:0-2-lysophosphatidylcholine + Triacylglycerol (16:1(9Z)/20:4(5Z,8Z,11Z,14Z)/16:1(9Z))  (cytosol)
   Genes: PHATRDRAFT_49702

604. Phospholipid: diacylglycerol acyltransferase (16:1(9Z)/20:4(5Z,8Z,11Z,14Z)/16:1(9Z))
   1,2-Diacyl-sn-glycerol(16:1(9Z)/20:4(5Z,8Z,11Z,14Z)) + Phosphatidylcholine(18:1(9Z)/16:1(9Z)) -> 1-18:1(9Z)-2-lysophosphatidylcholine + Triacylglycerol (16:1(9Z)/20:4(5Z,8Z,11Z,14Z)/16:1(9Z))  (cytosol)
   Genes: PHATRDRAFT_49702

605. Phospholipid: diacylglycerol acyltransferase (16:1(9Z)/20:4(5Z,8Z,11Z,14Z)/16:1(9Z))
   1,2-Diacyl-sn-glycerol(16:1(9Z)/20:4(5Z,8Z,11Z,14Z)) + Phosphatidylcholine(20:5(5Z,8Z,11Z,14Z,17Z)/16:1(9Z)) -> 1-20:5(5Z,8Z,11Z,14Z,17Z)-2-lysophosphatidylcholine + Triacylglycerol (16:1(9Z)/20:4(5Z,8Z,11Z,14Z)/16:1(9Z))  (cytosol)
   Genes: PHATRDRAFT_49702

606. Phospholipid: diacylglycerol acyltransferase (16:1(9Z)/16:1(9Z)/18:2(9Z,12Z))
   1,2-Diacyl-sn-glycerol (dihexadec-9-enoyl, n-C16:1) + Phosphatidylethanolamine(18:2(9Z,12Z)/18:2(9Z,12Z)) -> 1-18:2(9Z,12Z)-2-lysophosphatidylethanolamine + Triacylglycerol (16:1(9Z)/16:1(9Z)/18:2(9Z,12Z))  (cytosol)
   Genes: PHATRDRAFT_49702

607. Phospholipid: diacylglycerol acyltransferase (16:1(9Z)/16:1(9Z)/18:2(9Z,12Z))
   1,2-Diacyl-sn-glycerol (dihexadec-9-enoyl, n-C16:1) + Phosphatidylethanolamine(18:1(9Z)/18:2(9Z,12Z)) -> 1-Acyl-sn-glycero-3-phosphoethanolamine (n-C18:1) + Triacylglycerol (16:1(9Z)/16:1(9Z)/18:2(9Z,12Z))  (cytosol)
   Genes: PHATRDRAFT_49702

608. Phospholipid: diacylglycerol acyltransferase (16:1(9Z)/16:1(9Z)/18:2(9Z,12Z))
   1,2-Diacyl-sn-glycerol (dihexadec-9-enoyl, n-C16:1) + Phosphatidylethanolamine(20:5(5Z,8Z,11Z,14Z,17Z)/18:2(9Z,12Z)) -> 1-20:5(5Z,8Z,11Z,14Z,17Z)-2-lysophosphatidylethanolamine + Triacylglycerol (16:1(9Z)/16:1(9Z)/18:2(9Z,12Z))  (cytosol)
   Genes: PHATRDRAFT_49702

609. Phospholipid: diacylglycerol acyltransferase (16:1(9Z)/16:1(9Z)/18:2(9Z,12Z))
   1,2-Diacyl-sn-glycerol (dihexadec-9-enoyl, n-C16:1) + Phosphatidylethanolamine(22:6(4Z,7Z,10Z,13Z,16Z,19Z)/18:2(9Z,12Z)) -> 1-22:6(4Z,7Z,10Z,13Z,16Z,19Z)-2-lysophosphatidylethanolamine + Triacylglycerol (16:1(9Z)/16:1(9Z)/18:2(9Z,12Z))  (cytosol)
   Genes: PHATRDRAFT_49702

610. Phospholipid: diacylglycerol acyltransferase (14:0/20:5(5Z,8Z,11Z,14Z,17Z)/16:0)
   1,2-Diacyl-sn-glycerol(14:0/20:5(5Z,8Z,11Z,14Z,17Z)) + Phosphatidylcholine(14:0/16:0) -> 1-14:0-2-lysophosphatidylcholine + Triacylglycerol (14:0/20:5(5Z,8Z,11Z,14Z,17Z)/16:0)  (cytosol)
   Genes: PHATRDRAFT_49702

611. Phospholipid: diacylglycerol acyltransferase (14:0/20:5(5Z,8Z,11Z,14Z,17Z)/16:0)
   1,2-Diacyl-sn-glycerol(14:0/20:5(5Z,8Z,11Z,14Z,17Z)) + Phosphatidylcholine(16:0/16:0) -> 1-16:0-2-lysophosphatidylcholine + Triacylglycerol (14:0/20:5(5Z,8Z,11Z,14Z,17Z)/16:0)  (cytosol)
   Genes: PHATRDRAFT_49702

612. Phospholipid: diacylglycerol acyltransferase (14:0/20:5(5Z,8Z,11Z,14Z,17Z)/16:0)
   1,2-Diacyl-sn-glycerol(14:0/20:5(5Z,8Z,11Z,14Z,17Z)) + Phosphatidylcholine(16:1(9Z)/16:0) -> 1-16:1(9Z)-2-lysophosphatidylcholine + Triacylglycerol (14:0/20:5(5Z,8Z,11Z,14Z,17Z)/16:0)  (cytosol)
   Genes: PHATRDRAFT_49702

613. Phospholipid: diacylglycerol acyltransferase (14:0/20:5(5Z,8Z,11Z,14Z,17Z)/16:0)
   1,2-Diacyl-sn-glycerol(14:0/20:5(5Z,8Z,11Z,14Z,17Z)) + Phosphatidylcholine(18:0/16:0) -> 1-18:0-2-lysophosphatidylcholine + Triacylglycerol (14:0/20:5(5Z,8Z,11Z,14Z,17Z)/16:0)  (cytosol)
   Genes: PHATRDRAFT_49702

614. Phospholipid: diacylglycerol acyltransferase (14:0/20:5(5Z,8Z,11Z,14Z,17Z)/16:0)
   1,2-Diacyl-sn-glycerol(14:0/20:5(5Z,8Z,11Z,14Z,17Z)) + Phosphatidylcholine(18:1(9Z)/16:0) -> 1-18:1(9Z)-2-lysophosphatidylcholine + Triacylglycerol (14:0/20:5(5Z,8Z,11Z,14Z,17Z)/16:0)  (cytosol)
   Genes: PHATRDRAFT_49702

615. Phospholipid: diacylglycerol acyltransferase (16:1(9Z)/20:4(5Z,8Z,11Z,14Z)/16:1(9Z))
   1,2-Diacyl-sn-glycerol(16:1(9Z)/20:4(5Z,8Z,11Z,14Z)) + Phosphatidylcholine(22:6(4Z,7Z,10Z,13Z,16Z,19Z)/16:1(9Z)) -> 1-22:6(4Z,7Z,10Z,13Z,16Z,19Z)-2-lysophosphatidylcholine + Triacylglycerol (16:1(9Z)/20:4(5Z,8Z,11Z,14Z)/16:1(9Z))  (cytosol)
   Genes: PHATRDRAFT_49702

616. Phospholipid: diacylglycerol acyltransferase (16:1(9Z)/20:4(5Z,8Z,11Z,14Z)/16:1(9Z))
   1,2-Diacyl-sn-glycerol(16:1(9Z)/20:4(5Z,8Z,11Z,14Z)) + Phosphatidylcholine(18:2(9Z,12Z)/16:1(9Z)) -> 1-18:2(9Z,12Z)-2-lysophosphatidylcholine + Triacylglycerol (16:1(9Z)/20:4(5Z,8Z,11Z,14Z)/16:1(9Z))  (cytosol)
   Genes: PHATRDRAFT_49702

617. Phospholipid: diacylglycerol acyltransferase (16:1(9Z)/20:4(5Z,8Z,11Z,14Z)/16:1(9Z))
   1,2-Diacyl-sn-glycerol(16:1(9Z)/20:4(5Z,8Z,11Z,14Z)) + Phosphatidylethanolamine(14:0/16:1(9Z)) -> 1-Acyl-sn-glycero-3-phosphoethanolamine (n-C14:0) + Triacylglycerol (16:1(9Z)/20:4(5Z,8Z,11Z,14Z)/16:1(9Z))  (cytosol)
   Genes: PHATRDRAFT_49702

618. Phospholipid: diacylglycerol acyltransferase (16:1(9Z)/20:4(5Z,8Z,11Z,14Z)/16:1(9Z))
   1,2-Diacyl-sn-glycerol(16:1(9Z)/20:4(5Z,8Z,11Z,14Z)) + Phosphatidylethanolamine(16:0/16:1(9Z)) -> 1-Acyl-sn-glycero-3-phosphoethanolamine (n-C16:0) + Triacylglycerol (16:1(9Z)/20:4(5Z,8Z,11Z,14Z)/16:1(9Z))  (cytosol)
   Genes: PHATRDRAFT_49702

619. Phospholipid: diacylglycerol acyltransferase (14:0/20:5(5Z,8Z,11Z,14Z,17Z)/16:0)
   1,2-Diacyl-sn-glycerol(14:0/20:5(5Z,8Z,11Z,14Z,17Z)) + Phosphatidylcholine(20:5(5Z,8Z,11Z,14Z,17Z)/16:0) -> 1-20:5(5Z,8Z,11Z,14Z,17Z)-2-lysophosphatidylcholine + Triacylglycerol (14:0/20:5(5Z,8Z,11Z,14Z,17Z)/16:0)  (cytosol)
   Genes: PHATRDRAFT_49702

620. Phospholipid: diacylglycerol acyltransferase (14:0/20:5(5Z,8Z,11Z,14Z,17Z)/16:0)
   1,2-Diacyl-sn-glycerol(14:0/20:5(5Z,8Z,11Z,14Z,17Z)) + Phosphatidylcholine(22:6(4Z,7Z,10Z,13Z,16Z,19Z)/16:0) -> 1-22:6(4Z,7Z,10Z,13Z,16Z,19Z)-2-lysophosphatidylcholine + Triacylglycerol (14:0/20:5(5Z,8Z,11Z,14Z,17Z)/16:0)  (cytosol)
   Genes: PHATRDRAFT_49702

621. Phospholipid: diacylglycerol acyltransferase (14:0/20:5(5Z,8Z,11Z,14Z,17Z)/16:0)
   1,2-Diacyl-sn-glycerol(14:0/20:5(5Z,8Z,11Z,14Z,17Z)) + Phosphatidylcholine(18:2(9Z,12Z)/16:0) -> 1-18:2(9Z,12Z)-2-lysophosphatidylcholine + Triacylglycerol (14:0/20:5(5Z,8Z,11Z,14Z,17Z)/16:0)  (cytosol)
   Genes: PHATRDRAFT_49702

622. Phospholipid: diacylglycerol acyltransferase (16:1(9Z)/20:4(5Z,8Z,11Z,14Z)/16:1(9Z))
   1,2-Diacyl-sn-glycerol(16:1(9Z)/20:4(5Z,8Z,11Z,14Z)) + Phosphatidylethanolamine (dihexadec-9enoyl, n-C16:1) -> 1-Acyl-sn-glycero-3-phosphoethanolamine (n-C16:1) + Triacylglycerol (16:1(9Z)/20:4(5Z,8Z,11Z,14Z)/16:1(9Z))  (cytosol)
   Genes: PHATRDRAFT_49702

623. Phospholipid: diacylglycerol acyltransferase (16:1(9Z)/20:4(5Z,8Z,11Z,14Z)/16:1(9Z))
   1,2-Diacyl-sn-glycerol(16:1(9Z)/20:4(5Z,8Z,11Z,14Z)) + Phosphatidylethanolamine(18:0/16:1(9Z)) -> 1-Acyl-sn-glycero-3-phosphoethanolamine (n-C18:0) + Triacylglycerol (16:1(9Z)/20:4(5Z,8Z,11Z,14Z)/16:1(9Z))  (cytosol)
   Genes: PHATRDRAFT_49702

624. Phospholipid: diacylglycerol acyltransferase (14:0/20:5(5Z,8Z,11Z,14Z,17Z)/16:0)
   1,2-Diacyl-sn-glycerol(14:0/20:5(5Z,8Z,11Z,14Z,17Z)) + Phosphatidylethanolamine(14:0/16:0) -> 1-Acyl-sn-glycero-3-phosphoethanolamine (n-C14:0) + Triacylglycerol (14:0/20:5(5Z,8Z,11Z,14Z,17Z)/16:0)  (cytosol)
   Genes: PHATRDRAFT_49702

625. Phospholipid: diacylglycerol acyltransferase (14:0/20:5(5Z,8Z,11Z,14Z,17Z)/16:0)
   1,2-Diacyl-sn-glycerol(14:0/20:5(5Z,8Z,11Z,14Z,17Z)) + Phosphatidylethanolamine (dihexadecanoyl, n-C16:0) -> 1-Acyl-sn-glycero-3-phosphoethanolamine (n-C16:0) + Triacylglycerol (14:0/20:5(5Z,8Z,11Z,14Z,17Z)/16:0)  (cytosol)
   Genes: PHATRDRAFT_49702

626. Phospholipid: diacylglycerol acyltransferase (14:0/20:5(5Z,8Z,11Z,14Z,17Z)/16:0)
   1,2-Diacyl-sn-glycerol(14:0/20:5(5Z,8Z,11Z,14Z,17Z)) + Phosphatidylethanolamine(16:1(9Z)/16:0) -> 1-Acyl-sn-glycero-3-phosphoethanolamine (n-C16:1) + Triacylglycerol (14:0/20:5(5Z,8Z,11Z,14Z,17Z)/16:0)  (cytosol)
   Genes: PHATRDRAFT_49702

627. Phospholipid: diacylglycerol acyltransferase (16:1(9Z)/20:4(5Z,8Z,11Z,14Z)/16:1(9Z))
   1,2-Diacyl-sn-glycerol(16:1(9Z)/20:4(5Z,8Z,11Z,14Z)) + Phosphatidylethanolamine(18:1(9Z)/16:1(9Z)) -> 1-Acyl-sn-glycero-3-phosphoethanolamine (n-C18:1) + Triacylglycerol (16:1(9Z)/20:4(5Z,8Z,11Z,14Z)/16:1(9Z))  (cytosol)
   Genes: PHATRDRAFT_49702

628. Phospholipid: diacylglycerol acyltransferase (16:1(9Z)/20:4(5Z,8Z,11Z,14Z)/16:1(9Z))
   1,2-Diacyl-sn-glycerol(16:1(9Z)/20:4(5Z,8Z,11Z,14Z)) + Phosphatidylethanolamine(20:5(5Z,8Z,11Z,14Z,17Z)/16:1(9Z)) -> 1-20:5(5Z,8Z,11Z,14Z,17Z)-2-lysophosphatidylethanolamine + Triacylglycerol (16:1(9Z)/20:4(5Z,8Z,11Z,14Z)/16:1(9Z))  (cytosol)
   Genes: PHATRDRAFT_49702

629. Phospholipid: diacylglycerol acyltransferase (14:0/20:5(5Z,8Z,11Z,14Z,17Z)/16:0)
   1,2-Diacyl-sn-glycerol(14:0/20:5(5Z,8Z,11Z,14Z,17Z)) + Phosphatidylethanolamine(18:0/16:0) -> 1-Acyl-sn-glycero-3-phosphoethanolamine (n-C18:0) + Triacylglycerol (14:0/20:5(5Z,8Z,11Z,14Z,17Z)/16:0)  (cytosol)
   Genes: PHATRDRAFT_49702

630. Phospholipid: diacylglycerol acyltransferase (14:0/20:5(5Z,8Z,11Z,14Z,17Z)/16:0)
   1,2-Diacyl-sn-glycerol(14:0/20:5(5Z,8Z,11Z,14Z,17Z)) + Phosphatidylethanolamine(18:1(9Z)/16:0) -> 1-Acyl-sn-glycero-3-phosphoethanolamine (n-C18:1) + Triacylglycerol (14:0/20:5(5Z,8Z,11Z,14Z,17Z)/16:0)  (cytosol)
   Genes: PHATRDRAFT_49702

631. Phospholipid: diacylglycerol acyltransferase (22:6(4Z,7Z,10Z,13Z,16Z,19Z)/20:5(5Z,8Z,11Z,14Z,17Z)/20:4(5Z,8Z,11Z,14Z))
   1,2-Diacyl-sn-glycerol(22:6(4Z,7Z,10Z,13Z,16Z,19Z)/20:5(5Z,8Z,11Z,14Z,17Z)) + Phosphatidylethanolamine(18:1(9Z)/20:4(5Z,8Z,11Z,14Z)) -> 1-Acyl-sn-glycero-3-phosphoethanolamine (n-C18:1) + Triacylglycerol (22:6(4Z,7Z,10Z,13Z,16Z,19Z)/20:5(5Z,8Z,11Z,14Z,17Z)/20:4(5Z,8Z,11Z,14Z))  (cytosol)
   Genes: PHATRDRAFT_49702

632. Phospholipid: diacylglycerol acyltransferase (14:0/20:5(5Z,8Z,11Z,14Z,17Z)/16:0)
   1,2-Diacyl-sn-glycerol(14:0/20:5(5Z,8Z,11Z,14Z,17Z)) + Phosphatidylethanolamine(20:5(5Z,8Z,11Z,14Z,17Z)/16:0) -> 1-20:5(5Z,8Z,11Z,14Z,17Z)-2-lysophosphatidylethanolamine + Triacylglycerol (14:0/20:5(5Z,8Z,11Z,14Z,17Z)/16:0)  (cytosol)
   Genes: PHATRDRAFT_49702

Subsystem: Triacylglycerol biosynthesis